One subsystem of iAPECO1_1312, a genome-scale metabolic model of Escherichia coli APEC O1: 246 reactions and 24 genes (part 1 of 2).

1. Acyl-(acyl carrier protein):phosphate acyltransferase (C12:0)
   Dodecanoyl-ACP (n-C12:0ACP) + H+ + Phosphate -> Acyl carrier protein + Dodecanoly-phosphate (n-C12:0)  (cytosol)
   Genes: acpP and APECO1_RS05500

2. Acylphosphatase (C12:0)
   Dodecanoly-phosphate (n-C12:0) + H2O -> Dodecanoate (n-C12:0) + 2 H+ + Phosphate  (cytosol)
   Genes: APECO1_73

3. 2-acyl-glycerophospho-ethanolamine acyltransferase (n-C12:0)
   2-Acyl-sn-glycero-3-phosphoethanolamine (n-C12:0) + ATP + Dodecanoate (n-C12:0) -> AMP + Phosphatidylethanolamine (didodecanoyl, n-C12:0) + Diphosphate  (cytosol)
   Genes: APECO1_RS16225

4. 2-acyl-glycerophospho-glycerol acyltransferase (n-C12:0)
   2-Acyl-sn-glycero-3-phosphoglycerol (n-C12:0) + ATP + Dodecanoate (n-C12:0) -> AMP + Phosphatidylglycerol (didodecanoyl, n-C12:0) + Diphosphate  (cytosol)
   Genes: APECO1_RS16225

5. Lysophospholipase L2 (acyltransferase, 2-acyl-glycerophosphoethanolamine, n-C12:0)
   2-Acyl-sn-glycero-3-phosphoethanolamine (n-C12:0) + Phosphatidylglycerol (didodecanoyl, n-C12:0) -> Acyl phosphatidylglycerol (n-C12:0) + Sn-Glycero-3-phosphoethanolamine  (cytosol)
   Genes: APECO1_RS21770

6. Glycerophosphodiester phosphodiesterase (Glycerophosphoethanolamine), EC 3.1.4.46, 3.1.4.2
   Sn-Glycero-3-phosphoethanolamine + H2O -> Ethanolamine + Glycerol 3-phosphate + H+  (cytosol)
   Genes: APECO1_RS19735

7. Acyl-phosphate:glycerol-3-phosphate acyltransferase (C12:0)
   Dodecanoly-phosphate (n-C12:0) + Glycerol 3-phosphate -> 1-dodecanoyl-sn-glycerol 3-phosphate + H+ + Phosphate  (cytosol)
   Genes: APECO1_RS17805

8. 1-tetradecanoyl-sn-glycerol 3-phosphate O-acyltransferase (n-C12:0), EC 2.3.1.51
   1-dodecanoyl-sn-glycerol 3-phosphate + Dodecanoyl-ACP (n-C12:0ACP) -> Acyl carrier protein + 1,2-didodecanoyl-sn-glycerol 3-phosphate  (cytosol)
   Genes: APECO1_RS17550

9. CDP-diacylglycerol synthetase (n-C12:0), EC 2.7.7.41
   CTP + H+ + 1,2-didodecanoyl-sn-glycerol 3-phosphate -> CDP-1,2-didodecanoylglycerol + Diphosphate  (cytosol)
   Genes: cdsA [APECO1_RS00925]

10. CDP-Diacylglycerol pyrophostatase (n-C12:0), EC 3.6.1.26
   CDP-1,2-didodecanoylglycerol + H2O -> CMP + 2 H+ + 1,2-didodecanoyl-sn-glycerol 3-phosphate  (cytosol)
   Genes: APECO1_2551

11. Phosphatidate phosphatase (n-C12:0)
   H2O + 1,2-didodecanoyl-sn-glycerol 3-phosphate -> 1,2-Diacyl-sn-glycerol (didodecanoyl, n-C12:0) + Phosphate  (cytosol)
   Genes: APECO1_RS07090

12. Diacylglycerol kinase (n-C12:0)
   1,2-Diacyl-sn-glycerol (didodecanoyl, n-C12:0) + ATP -> ADP + H+ + 1,2-didodecanoyl-sn-glycerol 3-phosphate  (cytosol)
   Genes: APECO1_RS23070

13. Phosphatidylglycerol synthase (n-C12:0), EC 2.7.8.5
   CDP-1,2-didodecanoylglycerol + Glycerol 3-phosphate -> CMP + H+ + Phosphatidylglycerophosphate (didodecanoyl, n-C12:0)  (cytosol)
   Genes: APECO1_RS10210

14. Phosphatidylglycerol phosphate phosphatase (n-C14:0), EC 3.1.3.27
   H2O + Phosphatidylglycerophosphate (didodecanoyl, n-C12:0) -> Phosphatidylglycerol (didodecanoyl, n-C12:0) + Phosphate  (cytosol)
   Genes: APECO1_RS07090 or APECO1_RS02125

15. Lysophospholipase L2 (acyltransferase, 2-acyl-glycerophosphoglycerol, n-C12:0)
   2-Acyl-sn-glycero-3-phosphoglycerol (n-C12:0) + Phosphatidylglycerol (didodecanoyl, n-C12:0) -> Acyl phosphatidylglycerol (n-C12:0) + Glycerophosphoglycerol  (cytosol)
   Genes: APECO1_RS21770

16. Glycerophosphodiester phosphodiesterase (Glycerophosphoglycerol), EC 3.1.4.46
   Glycerophosphoglycerol + H2O -> Glycerol 3-phosphate + Glycerol + H+  (cytosol)
   Genes: APECO1_RS19735

17. Acyl-phosphate:glycerol-3-phosphate acyltransferase (C14:0)
   Glycerol 3-phosphate + Tetradecanoyl-phosphate (n-C14:0) -> 1-tetradecanoyl-sn-glycerol 3-phosphate + H+ + Phosphate  (cytosol)
   Genes: APECO1_RS17805

18. 1-tetradecanoyl-sn-glycerol 3-phosphate O-acyltransferase (n-C14:0), EC 2.3.1.51
   1-tetradecanoyl-sn-glycerol 3-phosphate + Myristoyl-ACP (n-C14:0ACP) -> Acyl carrier protein + 1,2-ditetradecanoyl-sn-glycerol 3-phosphate  (cytosol)
   Genes: APECO1_RS17550

19. CDP-diacylglycerol synthetase (n-C14:0), EC 2.7.7.41
   CTP + H+ + 1,2-ditetradecanoyl-sn-glycerol 3-phosphate -> CDP-1,2-ditetradecanoylglycerol + Diphosphate  (cytosol)
   Genes: cdsA [APECO1_RS00925]

20. CDP-Diacylglycerol pyrophostatase (n-C14:0), EC 3.6.1.26
   CDP-1,2-ditetradecanoylglycerol + H2O -> CMP + 2 H+ + 1,2-ditetradecanoyl-sn-glycerol 3-phosphate  (cytosol)
   Genes: APECO1_2551

21. Phosphatidate phosphatase (n-C14:0)
   H2O + 1,2-ditetradecanoyl-sn-glycerol 3-phosphate -> 1,2-Diacyl-sn-glycerol (ditetradecanoyl, n-C14:0) + Phosphate  (cytosol)
   Genes: APECO1_RS07090

22. Diacylglycerol kinase (n-C14:0)
   1,2-Diacyl-sn-glycerol (ditetradecanoyl, n-C14:0) + ATP -> ADP + H+ + 1,2-ditetradecanoyl-sn-glycerol 3-phosphate  (cytosol)
   Genes: APECO1_RS23070

23. Phosphatidylglycerol synthase (n-C14:0)
   CDP-1,2-ditetradecanoylglycerol + Glycerol 3-phosphate -> CMP + H+ + Phosphatidylglycerophosphate (ditetradecanoyl, n-C14:0)  (cytosol)
   Genes: APECO1_RS10210

24. Phosphatidylglycerol phosphate phosphatase (n-C14:0)
   H2O + Phosphatidylglycerophosphate (ditetradecanoyl, n-C14:0) -> Phosphatidylglycerol (ditetradecanoyl, n-C14:0) + Phosphate  (cytosol)
   Genes: APECO1_RS07090 or APECO1_RS02125

25. Lysophospholipase L2 (acyltransferase, 2-acyl-glycerophosphoethanolamine, n-C14:0)
   2-Acyl-sn-glycero-3-phosphoethanolamine (n-C14:0) + Phosphatidylglycerol (ditetradecanoyl, n-C14:0) -> Acyl phosphatidylglycerol (n-C14:0) + Sn-Glycero-3-phosphoethanolamine  (cytosol)
   Genes: APECO1_RS21770

26. Lysophospholipase L2 (acyltransferase, 2-acyl-glycerophosphoglycerol, n-C14:0)
   2-Acyl-sn-glycero-3-phosphoglycerol (n-C14:0) + Phosphatidylglycerol (ditetradecanoyl, n-C14:0) -> Acyl phosphatidylglycerol (n-C14:0) + Glycerophosphoglycerol  (cytosol)
   Genes: APECO1_RS21770

27. Phosphatidylserine syntase (n-C14:0)
   CDP-1,2-ditetradecanoylglycerol + L-Serine -> CMP + H+ + Phosphatidylserine (ditetradecanoyl, n-C14:0)  (cytosol)
   Genes: pssA [APECO1_RS14615]

28. Phosphatidylserine decarboxylase (n-C14:0)
   H+ + Phosphatidylserine (ditetradecanoyl, n-C14:0) -> CO2 + Phosphatidylethanolamine (ditetradecanoyl, n-C14:0)  (cytosol)
   Genes: psd

29. Acyl-phosphate:glycerol-3-phosphate acyltransferase (C14:1)
   Glycerol 3-phosphate + Tetradecanoyl-phosphate (n-C14:1) -> 1-tetradec-7-enoyl-sn-glycerol 3-phosphate + H+ + Phosphate  (cytosol)
   Genes: APECO1_RS17805

30. 1-tetradec-7-enoyl-sn-glycerol 3-phosphate O-acyltransferase (n-C14:1), EC 2.3.1.51
   1-tetradec-7-enoyl-sn-glycerol 3-phosphate + Cis-tetradec-7-enoyl-[acyl-carrier protein] (n-C14:1) -> Acyl carrier protein + 1,2-ditetradec-7-enoyl-sn-glycerol 3-phosphate  (cytosol)
   Genes: APECO1_RS17550

31. CDP-diacylglycerol synthetase (n-C14:1), EC 2.7.7.41
   CTP + H+ + 1,2-ditetradec-7-enoyl-sn-glycerol 3-phosphate -> CDP-1,2-ditetradec-7-enoylglycerol + Diphosphate  (cytosol)
   Genes: cdsA [APECO1_RS00925]

32. CDP-Diacylglycerol pyrophostatase (n-C14:1), EC 3.6.1.26
   CDP-1,2-ditetradec-7-enoylglycerol + H2O -> CMP + 2 H+ + 1,2-ditetradec-7-enoyl-sn-glycerol 3-phosphate  (cytosol)
   Genes: APECO1_2551

33. Phosphatidate phosphatase (n-C14:1)
   H2O + 1,2-ditetradec-7-enoyl-sn-glycerol 3-phosphate -> 1,2-Diacyl-sn-glycerol (ditetradec-7-enoyl, n-C14:1) + Phosphate  (cytosol)
   Genes: APECO1_RS07090

34. Diacylglycerol kinase (n-C14:1)
   1,2-Diacyl-sn-glycerol (ditetradec-7-enoyl, n-C14:1) + ATP -> ADP + H+ + 1,2-ditetradec-7-enoyl-sn-glycerol 3-phosphate  (cytosol)
   Genes: APECO1_RS23070

35. Phosphatidylglycerol synthase (n-C14:1)
   CDP-1,2-ditetradec-7-enoylglycerol + Glycerol 3-phosphate -> CMP + H+ + Phosphatidylglycerophosphate (ditetradec-7-enoyl, n-C14:1)  (cytosol)
   Genes: APECO1_RS10210

36. Phosphatidylglycerol phosphate phosphatase (n-C14:1)
   H2O + Phosphatidylglycerophosphate (ditetradec-7-enoyl, n-C14:1) -> Phosphatidylglycerol (ditetradec-7-enoyl, n-C14:1) + Phosphate  (cytosol)
   Genes: APECO1_RS07090 or APECO1_RS02125

37. Lysophospholipase L2 (acyltransferase, 2-acyl-glycerophosphoethanolamine, n-C14:1)
   2-Acyl-sn-glycero-3-phosphoethanolamine (n-C14:1) + Phosphatidylglycerol (ditetradec-7-enoyl, n-C14:1) -> Acyl phosphatidylglycerol (n-C14:1) + Sn-Glycero-3-phosphoethanolamine  (cytosol)
   Genes: APECO1_RS21770

38. Lysophospholipase L2 (acyltransferase, 2-acyl-glycerophosphoglycerol, n-C14:1)
   2-Acyl-sn-glycero-3-phosphoglycerol (n-C14:1) + Phosphatidylglycerol (ditetradec-7-enoyl, n-C14:1) -> Acyl phosphatidylglycerol (n-C14:1) + Glycerophosphoglycerol  (cytosol)
   Genes: APECO1_RS21770

39. Phosphatidylserine syntase (n-C14:1)
   CDP-1,2-ditetradec-7-enoylglycerol + L-Serine -> CMP + H+ + Phosphatidylserine (ditetradec-7-enoyl, n-C14:1)  (cytosol)
   Genes: pssA [APECO1_RS14615]

40. Phosphatidylserine decarboxylase (n-C14:1)
   H+ + Phosphatidylserine (ditetradec-7-enoyl, n-C14:1) -> CO2 + Phosphatidylethanolamine (ditetradec-7-enoyl, n-C14:1)  (cytosol)
   Genes: psd

41. Acyl-phosphate:glycerol-3-phosphate acyltransferase (C16:0)
   Glycerol 3-phosphate + Hexadecanoyl-phosphate (n-C16:0) -> 1-hexadecanoyl-sn-glycerol 3-phosphate + H+ + Phosphate  (cytosol)
   Genes: APECO1_RS17805

42. 1-hexadecanoyl-sn-glycerol 3-phosphate O-acyltransferase (n-C16:0), EC 2.3.1.51
   1-hexadecanoyl-sn-glycerol 3-phosphate + Palmitoyl-ACP (n-C16:0ACP) -> Acyl carrier protein + 1,2-dihexadecanoyl-sn-glycerol 3-phosphate  (cytosol)
   Genes: APECO1_RS17550

43. CDP-diacylglycerol synthetase (n-C16:0), EC 2.7.7.41
   CTP + H+ + 1,2-dihexadecanoyl-sn-glycerol 3-phosphate -> CDP-1,2-dihexadecanoylglycerol + Diphosphate  (cytosol)
   Genes: cdsA [APECO1_RS00925]

44. CDP-Diacylglycerol pyrophostatase (n-C16:0), EC 3.6.1.26
   CDP-1,2-dihexadecanoylglycerol + H2O -> CMP + 2 H+ + 1,2-dihexadecanoyl-sn-glycerol 3-phosphate  (cytosol)
   Genes: APECO1_2551

45. Phosphatidate phosphatase (n-C16:0), EC 3.1.3.4
   H2O + 1,2-dihexadecanoyl-sn-glycerol 3-phosphate -> 1,2-Diacyl-sn-glycerol (dihexadecanoyl, n-C16:0) + Phosphate  (cytosol)
   Genes: APECO1_RS07090

46. Diacylglycerol kinase (n-C16:0), EC 2.7.1.107
   1,2-Diacyl-sn-glycerol (dihexadecanoyl, n-C16:0) + ATP -> ADP + H+ + 1,2-dihexadecanoyl-sn-glycerol 3-phosphate  (cytosol)
   Genes: APECO1_RS23070

47. Phosphatidylglycerol synthase (n-C16:0), EC 2.7.8.5
   CDP-1,2-dihexadecanoylglycerol + Glycerol 3-phosphate -> CMP + H+ + Phosphatidylglycerophosphate (dihexadecanoyl, n-C16:0)  (cytosol)
   Genes: APECO1_RS10210

48. Phosphatidylglycerol phosphate phosphatase (n-C16:0), EC 3.1.3.27
   H2O + Phosphatidylglycerophosphate (dihexadecanoyl, n-C16:0) -> Phosphatidylglycerol (dihexadecanoyl, n-C16:0) + Phosphate  (cytosol)
   Genes: APECO1_RS02125 or APECO1_RS07090

49. Lysophospholipase L2 (acyltransferase, 2-acyl-glycerophosphoethanolamine, n-C16:0)
   2-Acyl-sn-glycero-3-phosphoethanolamine (n-C16:0) + Phosphatidylglycerol (dihexadecanoyl, n-C16:0) -> Acyl phosphatidylglycerol (n-C16:0) + Sn-Glycero-3-phosphoethanolamine  (cytosol)
   Genes: APECO1_RS21770

50. Lysophospholipase L2 (acyltransferase, 2-acyl-glycerophosphoglycerol, n-C16:0)
   2-Acyl-sn-glycero-3-phosphoglycerol (n-C16:0) + Phosphatidylglycerol (dihexadecanoyl, n-C16:0) -> Acyl phosphatidylglycerol (n-C16:0) + Glycerophosphoglycerol  (cytosol)
   Genes: APECO1_RS21770

51. Phosphatidylserine syntase (n-C16:0), EC 2.7.8.8
   CDP-1,2-dihexadecanoylglycerol + L-Serine -> CMP + H+ + Phosphatidylserine (dihexadecanoyl, n-C16:0)  (cytosol)
   Genes: pssA [APECO1_RS14615]

52. Phosphatidylserine decarboxylase (n-C16:0), EC 4.1.1.65
   H+ + Phosphatidylserine (dihexadecanoyl, n-C16:0) -> CO2 + Phosphatidylethanolamine (dihexadecanoyl, n-C16:0)  (cytosol)
   Genes: psd

53. Acyl-phosphate:glycerol-3-phosphate acyltransferase (C16:1)
   Glycerol 3-phosphate + Hexadecanoyl-phosphate (n-C16:1) -> 1-hexadec-9-enoyl-sn-glycerol 3-phosphate + H+ + Phosphate  (cytosol)
   Genes: APECO1_RS17805

54. 1-hexadec-7-enoyl-sn-glycerol 3-phosphate O-acyltransferase (n-C16:1), EC 2.3.1.51
   1-hexadec-9-enoyl-sn-glycerol 3-phosphate + Cis-hexadec-9-enoyl-[acyl-carrier protein] (n-C16:1) -> Acyl carrier protein + 1,2-dihexadec-9-enoyl-sn-glycerol 3-phosphate  (cytosol)
   Genes: APECO1_RS17550

55. CDP-diacylglycerol synthetase (n-C16:1), EC 2.7.7.41
   CTP + H+ + 1,2-dihexadec-9-enoyl-sn-glycerol 3-phosphate -> CDP-1,2-dihexadec-9-enoylglycerol + Diphosphate  (cytosol)
   Genes: cdsA [APECO1_RS00925]

56. CDP-Diacylglycerol pyrophostatase (n-C16:1), EC 3.6.1.26
   CDP-1,2-dihexadec-9-enoylglycerol + H2O -> CMP + 2 H+ + 1,2-dihexadec-9-enoyl-sn-glycerol 3-phosphate  (cytosol)
   Genes: APECO1_2551

57. Phosphatidate phosphatase (n-C16:1)
   H2O + 1,2-dihexadec-9-enoyl-sn-glycerol 3-phosphate -> 1,2-Diacyl-sn-glycerol (dihexadec-9-enoyl, n-C16:1) + Phosphate  (cytosol)
   Genes: APECO1_RS07090

58. Diacylglycerol kinase (n-C16:1)
   1,2-Diacyl-sn-glycerol (dihexadec-9-enoyl, n-C16:1) + ATP -> ADP + H+ + 1,2-dihexadec-9-enoyl-sn-glycerol 3-phosphate  (cytosol)
   Genes: APECO1_RS23070

59. Phosphatidylglycerol synthase (n-C16:1), EC 2.7.8.5
   CDP-1,2-dihexadec-9-enoylglycerol + Glycerol 3-phosphate -> CMP + H+ + Phosphatidylglycerophosphate (dihexadec-9-enoyl, n-C16:1)  (cytosol)
   Genes: APECO1_RS10210

60. Phosphatidylglycerol phosphate phosphatase (n-C16:1), EC 3.1.3.27
   H2O + Phosphatidylglycerophosphate (dihexadec-9-enoyl, n-C16:1) -> Phosphatidylglycerol (dihexadec-9-enoyl, n-C16:1) + Phosphate  (cytosol)
   Genes: APECO1_RS07090 or APECO1_RS02125

61. Cyclopropane fatty acid synthase (Phosphatidylglycerol, n-C16:0), EC 2.1.1.79
   2 S-Adenosyl-L-methionine + Phosphatidylglycerol (dihexadec-9-enoyl, n-C16:1) -> 2 S-Adenosyl-L-homocysteine + Cyclopropane phosphatidylglycerol (dihexadec-9,10-cyclo-anoyl, n-C16:0 cyclo) + 2 H+  (cytosol)
   Genes: APECO1_RS08915

62. Lysophospholipase L2 (acyltransferase, 2-acyl-glycerophosphoethanolamine, n-C16:1)
   2-Acyl-sn-glycero-3-phosphoethanolamine (n-C16:1) + Phosphatidylglycerol (dihexadec-9-enoyl, n-C16:1) -> Acyl phosphatidylglycerol (n-C16:1) + Sn-Glycero-3-phosphoethanolamine  (cytosol)
   Genes: APECO1_RS21770

63. Lysophospholipase L2 (acyltransferase, 2-acyl-glycerophosphoglycerol, n-C16:1)
   2-Acyl-sn-glycero-3-phosphoglycerol (n-C16:1) + Phosphatidylglycerol (dihexadec-9-enoyl, n-C16:1) -> Acyl phosphatidylglycerol (n-C16:1) + Glycerophosphoglycerol  (cytosol)
   Genes: APECO1_RS21770

64. Phosphatidylserine syntase (n-C16:1), EC 2.7.8.8
   CDP-1,2-dihexadec-9-enoylglycerol + L-Serine -> CMP + H+ + Phosphatidylserine (dihexadec-9-enoyl, n-C16:1)  (cytosol)
   Genes: pssA [APECO1_RS14615]

65. Phosphatidylserine decarboxylase (n-C16:1), EC 4.1.1.65
   H+ + Phosphatidylserine (dihexadec-9-enoyl, n-C16:1) -> CO2 + Phosphatidylethanolamine (dihexadec-9enoyl, n-C16:1)  (cytosol)
   Genes: psd

66. Cyclopropane fatty acid synthase (Phosphatidylethanolamine, n-C16:0), EC 2.1.1.79
   2 S-Adenosyl-L-methionine + Phosphatidylethanolamine (dihexadec-9enoyl, n-C16:1) -> 2 S-Adenosyl-L-homocysteine + Cyclopropane phosphatidylethanolamine (dihexadec-9,10-cyclo-anoyl, n-C16:0 cyclo) + 2 H+  (cytosol)
   Genes: APECO1_RS08915

67. Glycerol-3-phosphate acyltransferase (C12:0), EC 2.3.1.15
   Dodecanoyl-ACP (n-C12:0ACP) + Glycerol 3-phosphate -> 1-dodecanoyl-sn-glycerol 3-phosphate + Acyl carrier protein  (cytosol)
   Genes: acpP and APECO1_RS23065

68. Glycerol-3-phosphate acyltransferase (C14:0), EC 2.3.1.15
   Glycerol 3-phosphate + Myristoyl-ACP (n-C14:0ACP) -> 1-tetradecanoyl-sn-glycerol 3-phosphate + Acyl carrier protein  (cytosol)
   Genes: acpP and APECO1_RS23065

69. Glycerol-3-phosphate acyltransferase (C14:1), EC 2.3.1.15
   Glycerol 3-phosphate + Cis-tetradec-7-enoyl-[acyl-carrier protein] (n-C14:1) -> 1-tetradec-7-enoyl-sn-glycerol 3-phosphate + Acyl carrier protein  (cytosol)
   Genes: acpP and APECO1_RS23065

70. Glycerol-3-phosphate acyltransferase (C16:0), EC 2.3.1.15
   Glycerol 3-phosphate + Palmitoyl-ACP (n-C16:0ACP) -> 1-hexadecanoyl-sn-glycerol 3-phosphate + Acyl carrier protein  (cytosol)
   Genes: acpP and APECO1_RS23065

71. Glycerol-3-phosphate acyltransferase (C16:1), EC 2.3.1.15
   Glycerol 3-phosphate + Cis-hexadec-9-enoyl-[acyl-carrier protein] (n-C16:1) -> 1-hexadec-9-enoyl-sn-glycerol 3-phosphate + Acyl carrier protein  (cytosol)
   Genes: acpP and APECO1_RS23065

72. Glycerol-3-phosphate acyltransferase (C18:0), EC 2.3.1.15
   Glycerol 3-phosphate + Octadecanoyl-ACP (n-C18:0ACP) -> 1-octadecanoyl-sn-glycerol 3-phosphate + Acyl carrier protein  (cytosol)
   Genes: acpP and APECO1_RS23065

73. 1-octadecanoyl-sn-glycerol 3-phosphate O-acyltransferase (n-C18:0), EC 2.3.1.51
   1-octadecanoyl-sn-glycerol 3-phosphate + Octadecanoyl-ACP (n-C18:0ACP) -> Acyl carrier protein + 1,2-dioctadecanoyl-sn-glycerol 3-phosphate  (cytosol)
   Genes: APECO1_RS17550

74. CDP-diacylglycerol synthetase (n-C18:0), EC 2.7.7.41
   CTP + H+ + 1,2-dioctadecanoyl-sn-glycerol 3-phosphate -> CDP-1,2-dioctadecanoylglycerol + Diphosphate  (cytosol)
   Genes: cdsA [APECO1_RS00925]

75. CDP-Diacylglycerol pyrophostatase (n-C18:0), EC 3.6.1.26
   CDP-1,2-dioctadecanoylglycerol + H2O -> CMP + 2 H+ + 1,2-dioctadecanoyl-sn-glycerol 3-phosphate  (cytosol)
   Genes: APECO1_2551

76. Phosphatidate phosphatase (n-C18:0)
   H2O + 1,2-dioctadecanoyl-sn-glycerol 3-phosphate -> 1,2-Diacyl-sn-glycerol (dioctadecanoyl, n-C18:0) + Phosphate  (cytosol)
   Genes: APECO1_RS07090

77. Diacylglycerol kinase (n-C18:0)
   1,2-Diacyl-sn-glycerol (dioctadecanoyl, n-C18:0) + ATP -> ADP + H+ + 1,2-dioctadecanoyl-sn-glycerol 3-phosphate  (cytosol)
   Genes: APECO1_RS23070

78. Phosphatidylglycerol synthase (n-C18:0), EC 2.7.8.5
   CDP-1,2-dioctadecanoylglycerol + Glycerol 3-phosphate -> CMP + H+ + Phosphatidylglycerophosphate (dioctadecanoyl, n-C18:0)  (cytosol)
   Genes: APECO1_RS10210

79. Phosphatidylglycerol phosphate phosphatase (n-C18:0), EC 3.1.3.27
   H2O + Phosphatidylglycerophosphate (dioctadecanoyl, n-C18:0) -> Phosphatidylglycerol (dioctadecanoyl, n-C18:0) + Phosphate  (cytosol)
   Genes: APECO1_RS02125 or APECO1_RS07090

80. Lysophospholipase L2 (acyltransferase, 2-acyl-glycerophosphoethanolamine, n-C18:0)
   2-Acyl-sn-glycero-3-phosphoethanolamine (n-C18:0) + Phosphatidylglycerol (dioctadecanoyl, n-C18:0) -> Acyl phosphatidylglycerol (n-C18:0) + Sn-Glycero-3-phosphoethanolamine  (cytosol)
   Genes: APECO1_RS21770

81. Lysophospholipase L2 (acyltransferase, 2-acyl-glycerophosphoglycerol, n-C18:0)
   2-Acyl-sn-glycero-3-phosphoglycerol (n-C18:0) + Phosphatidylglycerol (dioctadecanoyl, n-C18:0) -> Acyl phosphatidylglycerol (n-C18:0) + Glycerophosphoglycerol  (cytosol)
   Genes: APECO1_RS21770

82. Phosphatidylserine syntase (n-C18:0), EC 2.7.8.8
   CDP-1,2-dioctadecanoylglycerol + L-Serine -> CMP + H+ + Phosphatidylserine (dioctadecanoyl, n-C18:0)  (cytosol)
   Genes: pssA [APECO1_RS14615]

83. Phosphatidylserine decarboxylase (n-C18:0), EC 4.1.1.65
   H+ + Phosphatidylserine (dioctadecanoyl, n-C18:0) -> CO2 + Phosphatidylethanolamine (dioctadecanoyl, n-C18:0)  (cytosol)
   Genes: psd

84. Glycerol-3-phosphate acyltransferase (C18:1), EC 2.3.1.15
   Glycerol 3-phosphate + Cis-octadec-11-enoyl-[acyl-carrier protein] (n-C18:1) -> 1-octadec-11-enoyl-sn-glycerol 3-phosphate + Acyl carrier protein  (cytosol)
   Genes: acpP and APECO1_RS23065

85. 1-octadec-7-enoyl-sn-glycerol 3-phosphate O-acyltransferase (n-C18:1), EC 2.3.1.51
   1-octadec-11-enoyl-sn-glycerol 3-phosphate + Cis-octadec-11-enoyl-[acyl-carrier protein] (n-C18:1) -> Acyl carrier protein + 1,2-dioctadec-11-enoyl-sn-glycerol 3-phosphate  (cytosol)
   Genes: APECO1_RS17550

86. CDP-diacylglycerol synthetase (n-C18:1), EC 2.7.7.41
   CTP + H+ + 1,2-dioctadec-11-enoyl-sn-glycerol 3-phosphate -> CDP-1,2-dioctadec-11-enoylglycerol + Diphosphate  (cytosol)
   Genes: cdsA [APECO1_RS00925]

87. CDP-Diacylglycerol pyrophostatase (n-C18:1), EC 3.6.1.26
   CDP-1,2-dioctadec-11-enoylglycerol + H2O -> CMP + 2 H+ + 1,2-dioctadec-11-enoyl-sn-glycerol 3-phosphate  (cytosol)
   Genes: APECO1_2551

88. Phosphatidate phosphatase (n-C18:1)
   H2O + 1,2-dioctadec-11-enoyl-sn-glycerol 3-phosphate -> 1,2-Diacyl-sn-glycerol (dioctadec-11-enoyl, n-C18:1) + Phosphate  (cytosol)
   Genes: APECO1_RS07090

89. Diacylglycerol kinase (n-C18:1)
   1,2-Diacyl-sn-glycerol (dioctadec-11-enoyl, n-C18:1) + ATP -> ADP + H+ + 1,2-dioctadec-11-enoyl-sn-glycerol 3-phosphate  (cytosol)
   Genes: APECO1_RS23070

90. Phosphatidylglycerol synthase (n-C18:1), EC 2.7.8.5
   CDP-1,2-dioctadec-11-enoylglycerol + Glycerol 3-phosphate -> CMP + H+ + Phosphatidylglycerophosphate (dioctadec-11-enoyl, n-C18:1)  (cytosol)
   Genes: APECO1_RS10210

91. Phosphatidylglycerol phosphate phosphatase (n-C18:1), EC 3.1.3.27
   H2O + Phosphatidylglycerophosphate (dioctadec-11-enoyl, n-C18:1) -> Phosphatidylglycerol (dioctadec-11-enoyl, n-C18:1) + Phosphate  (cytosol)
   Genes: APECO1_RS07090 or APECO1_RS02125

92. Cyclopropane fatty acid synthase (Phosphatidylglycerol, n-C18:0), EC 2.1.1.79
   2 S-Adenosyl-L-methionine + Phosphatidylglycerol (dioctadec-11-enoyl, n-C18:1) -> 2 S-Adenosyl-L-homocysteine + Cyclopropane phosphatidylglycerol (dioctadec-11,12-cyclo-anoyl, n-C18:0 cyclo) + 2 H+  (cytosol)
   Genes: APECO1_RS08915

93. Lysophospholipase L2 (acyltransferase, 2-acyl-glycerophosphoethanolamine, n-C18:1)
   2-Acyl-sn-glycero-3-phosphoethanolamine (n-C18:1) + Phosphatidylglycerol (dioctadec-11-enoyl, n-C18:1) -> Acyl phosphatidylglycerol (n-C18:1) + Sn-Glycero-3-phosphoethanolamine  (cytosol)
   Genes: APECO1_RS21770

94. Lysophospholipase L2 (acyltransferase, 2-acyl-glycerophosphoglycerol, n-C18:1)
   2-Acyl-sn-glycero-3-phosphoglycerol (n-C18:1) + Phosphatidylglycerol (dioctadec-11-enoyl, n-C18:1) -> Acyl phosphatidylglycerol (n-C18:1) + Glycerophosphoglycerol  (cytosol)
   Genes: APECO1_RS21770

95. Phosphatidylserine syntase (n-C18:1), EC 2.7.8.8
   CDP-1,2-dioctadec-11-enoylglycerol + L-Serine -> CMP + H+ + Phosphatidylserine (dioctadec-11-enoyl, n-C18:1)  (cytosol)
   Genes: pssA [APECO1_RS14615]

96. Phosphatidylserine decarboxylase (n-C18:1), EC 4.1.1.65
   H+ + Phosphatidylserine (dioctadec-11-enoyl, n-C18:1) -> CO2 + Phosphatidylethanolamine (dioctadec-11-enoyl, n-C18:1)  (cytosol)
   Genes: psd

97. Cyclopropane fatty acid synthase (Phosphatidylethanolamine, n-C18:0), EC 2.1.1.79
   2 S-Adenosyl-L-methionine + Phosphatidylethanolamine (dioctadec-11-enoyl, n-C18:1) -> 2 S-Adenosyl-L-homocysteine + Cyclopropane phosphatidylethanolamine (dioctadec-11,12-cyclo-anoyl, n-C18:0 cyclo) + 2 H+  (cytosol)
   Genes: APECO1_RS08915

98. Acyl-phosphate:glycerol-3-phosphate acyltransferase (C18:0)
   Glycerol 3-phosphate + Octadecanoyl-phosphate (n-C18:0) -> 1-octadecanoyl-sn-glycerol 3-phosphate + H+ + Phosphate  (cytosol)
   Genes: APECO1_RS17805

99. Acyl-phosphate:glycerol-3-phosphate acyltransferase (C18:1)
   Glycerol 3-phosphate + Octadecanoyl-phosphate (n-C18:1) -> 1-octadec-11-enoyl-sn-glycerol 3-phosphate + H+ + Phosphate  (cytosol)
   Genes: APECO1_RS17805

100. Phosphatidylserine syntase (n-C12:0), EC 2.7.8.8
   CDP-1,2-didodecanoylglycerol + L-Serine -> CMP + H+ + Phosphatidylserine (didodecanoyl, n-C12:0)  (cytosol)
   Genes: pssA [APECO1_RS14615]

101. Phosphatidylserine decarboxylase (n-C12:0), EC 4.1.1.65
   H+ + Phosphatidylserine (didodecanoyl, n-C12:0) -> CO2 + Phosphatidylethanolamine (didodecanoyl, n-C12:0)  (cytosol)
   Genes: psd

102. Acyl-(acyl carrier protein):phosphate acyltransferase (C14:0)
   H+ + Myristoyl-ACP (n-C14:0ACP) + Phosphate -> Acyl carrier protein + Tetradecanoyl-phosphate (n-C14:0)  (cytosol)
   Genes: acpP and APECO1_RS05500

103. Acylphosphatase (C14:0)
   H2O + Tetradecanoyl-phosphate (n-C14:0) -> 2 H+ + Phosphate + Tetradecanoate (n-C14:0)  (cytosol)
   Genes: APECO1_73

104. 2-acyl-glycerophospho-ethanolamine acyltransferase (n-C14:0)
   2-Acyl-sn-glycero-3-phosphoethanolamine (n-C14:0) + ATP + Tetradecanoate (n-C14:0) -> AMP + Phosphatidylethanolamine (ditetradecanoyl, n-C14:0) + Diphosphate  (cytosol)
   Genes: APECO1_RS16225

105. 2-acyl-glycerophospho-glycerol acyltransferase (n-C14:0)
   2-Acyl-sn-glycero-3-phosphoglycerol (n-C14:0) + ATP + Tetradecanoate (n-C14:0) -> AMP + Phosphatidylglycerol (ditetradecanoyl, n-C14:0) + Diphosphate  (cytosol)
   Genes: APECO1_RS16225

106. Acyl-(acyl carrier protein):phosphate acyltransferase (C14:1)
   H+ + Phosphate + Cis-tetradec-7-enoyl-[acyl-carrier protein] (n-C14:1) -> Acyl carrier protein + Tetradecanoyl-phosphate (n-C14:1)  (cytosol)
   Genes: acpP and APECO1_RS05500

107. Acylphosphatase (C14:1)
   H2O + Tetradecanoyl-phosphate (n-C14:1) -> 2 H+ + Phosphate + Tetradecenoate (n-C14:1)  (cytosol)
   Genes: APECO1_73

108. 2-acyl-glycerophospho-ethanolamine acyltransferase (n-C14:1)
   2-Acyl-sn-glycero-3-phosphoethanolamine (n-C14:1) + ATP + Tetradecenoate (n-C14:1) -> AMP + Phosphatidylethanolamine (ditetradec-7-enoyl, n-C14:1) + Diphosphate  (cytosol)
   Genes: APECO1_RS16225

109. 2-acyl-glycerophospho-glycerol acyltransferase (n-C14:1)
   2-Acyl-sn-glycero-3-phosphoglycerol (n-C14:1) + ATP + Tetradecenoate (n-C14:1) -> AMP + Phosphatidylglycerol (ditetradec-7-enoyl, n-C14:1) + Diphosphate  (cytosol)
   Genes: APECO1_RS16225

110. Acyl-(acyl carrier protein):phosphate acyltransferase (C16:0)
   H+ + Palmitoyl-ACP (n-C16:0ACP) + Phosphate -> Acyl carrier protein + Hexadecanoyl-phosphate (n-C16:0)  (cytosol)
   Genes: acpP and APECO1_RS05500

111. Acylphosphatase (C16:0)
   H2O + Hexadecanoyl-phosphate (n-C16:0) -> 2 H+ + Hexadecanoate (n-C16:0) + Phosphate  (cytosol)
   Genes: APECO1_73

112. 2-acyl-glycerophospho-ethanolamine acyltransferase (n-C16:0), EC 2.3.1.40
   2-Acyl-sn-glycero-3-phosphoethanolamine (n-C16:0) + ATP + Hexadecanoate (n-C16:0) -> AMP + Phosphatidylethanolamine (dihexadecanoyl, n-C16:0) + Diphosphate  (cytosol)
   Genes: APECO1_RS16225

113. 2-acyl-glycerophospho-glycerol acyltransferase (n-C16:0)
   2-Acyl-sn-glycero-3-phosphoglycerol (n-C16:0) + ATP + Hexadecanoate (n-C16:0) -> AMP + Phosphatidylglycerol (dihexadecanoyl, n-C16:0) + Diphosphate  (cytosol)
   Genes: APECO1_RS16225

114. Aldose reductase (acetol)
   Acetol cytosol + H+ + NADH -> (R)-Propane-1,2-diol + NAD+  (cytosol)
   Genes: gldA [APECO1_RS22520]

115. Glycerophosphodiester phosphodiesterase (Glycerophosphocholine), EC 3.1.4.46, 3.1.4.2
   Sn-Glycero-3-phosphocholine + H2O -> Choline + Glycerol 3-phosphate + H+  (cytosol)
   Genes: APECO1_RS19735

116. Glycerophosphodiester phosphodiesterase (Glycerophosphoserine), EC 3.1.4.46
   Glycerophosphoserine + H2O -> Glycerol 3-phosphate + H+ + L-Serine  (cytosol)
   Genes: APECO1_RS19735

117. Glycerophosphodiester phosphodiesterase (Glycerophosphoinositol), EC 3.1.4.44
   Sn-Glycero-3-phospho-1-inositol + H2O -> Glycerol 3-phosphate + H+ + Myo-Inositol  (cytosol)
   Genes: APECO1_RS19735

118. Glycerophosphodiester phosphodiesterase (Glycerophosphocholine), EC 3.1.4.46, 3.1.4.2
   Sn-Glycero-3-phosphocholine + H2O -> Choline + Glycerol 3-phosphate + H+  (periplasm)
   Genes: APECO1_RS12485

119. Lysophospholipase L2 (2-acylglycerophosphotidate, n-C12:0), EC 3.1.1.5
   2-dodecanoyl-sn-glycerol 3-phosphate + H2O -> Dodecanoate (n-C12:0) + Glycerol 3-phosphate + 2 H+  (cytosol)
   Genes: APECO1_RS21770

120. Glycerophosphodiester phosphodiesterase (Glycerophosphoserine), EC 3.1.4.46
   Glycerophosphoserine + H2O -> Glycerol 3-phosphate + H+ + L-Serine  (periplasm)
   Genes: APECO1_RS12485

121. Lysophospholipase L2 (2-acylglycerophosphotidate, n-C14:0), EC 3.1.1.5
   2-tetradecanoyl-sn-glycerol 3-phosphate + H2O -> Glycerol 3-phosphate + 2 H+ + Tetradecanoate (n-C14:0)  (cytosol)
   Genes: APECO1_RS21770

122. Lysophospholipase L2 (2-acylglycerophosphotidate, n-C14:1), EC 3.1.1.5
   2-tetradec-7-enoyl-sn-glycerol 3-phosphate + H2O -> Glycerol 3-phosphate + 2 H+ + Tetradecenoate (n-C14:1)  (cytosol)
   Genes: APECO1_RS21770

123. Lysophospholipase L2 (2-acylglycerophosphotidate, n-C16:0), EC 3.1.1.5
   2-hexadecanoyl-sn-glycerol 3-phosphate + H2O -> Glycerol 3-phosphate + 2 H+ + Hexadecanoate (n-C16:0)  (cytosol)
   Genes: APECO1_RS21770

124. Lysophospholipase L2 (2-acylglycerophosphotidate, n-C16:1)
   2-hexadec-9-enoyl-sn-glycerol 3-phosphate + H2O -> Glycerol 3-phosphate + 2 H+ + Hexadecenoate (n-C16:1)  (cytosol)
   Genes: APECO1_RS21770

125. 2-acyl-glycerophospho-ethanolamine acyltransferase (n-C16:1)
   2-Acyl-sn-glycero-3-phosphoethanolamine (n-C16:1) + ATP + Hexadecenoate (n-C16:1) -> AMP + Phosphatidylethanolamine (dihexadec-9enoyl, n-C16:1) + Diphosphate  (cytosol)
   Genes: APECO1_RS16225

Subsystem: Glycerophospholipid Metabolism